Hippocampal anatomy, Altered
Key event 757, AOP-Wiki

Level of organisation: Tissue
Organ: brain
Component: process brain development (GO:0007420), object hippocampal formation (UBERON:0002421), action morphological change
Upstream events: Hippocampal gene expression, Altered; Thyroxine (T4) in serum, Decreased; Altered neurotransmission in development
Downstream events: Hippocampal Physiology, Altered
Taxa (evidence): mouse (high), rat (high), human (high)
Life stages: During brain development (high)
Sex: Male (high), Female (high)

Part of:
- Upregulation of Thyroid Hormone Catabolism via Activation of Hepatic Nuclear Receptors, and Subsequent Adverse Neurodevelopmental Outcomes in Mammals (AOP 8, as key event)
- Inhibition of Thyroperoxidase and Subsequent Adverse Neurodevelopmental Outcomes in Mammals (AOP 42, as key event)
- Sodium Iodide Symporter (NIS) Inhibition and Subsequent Adverse Neurodevelopmental Outcomes in Mammals (AOP 134, as key event)
- Interference with thyroid serum binding protein transthyretin and subsequent adverse human neurodevelopmental toxicity (AOP 152, as key event)
- Thyroid Receptor Antagonism and Subsequent Adverse Neurodevelopmental Outcomes in Mammals (AOP 300, as key event)
- Binding to voltage gate sodium channels during development leads to cognitive impairment (AOP 442, as key event)

How it works:
The hippocampus is a brain region located in the medial temporal lobe in humans and other mammals (West, 1990). Developmentally it is derived from neuronal and glial cells in the neural tube and differentiates in the proencephalon and telencephalon. The hippocampus is a cortical structure, but only contains 3-layers, distinct from the 6-layered neocortical structures. For this reason, it is known as archicortex or paleocortex meaning old cortex. In humans, at the macro level, the structure is identified as early as fetal week 13 and continues to mature until 2 to 3 years of age (Kier et al., 1997), with continuing slow growth thereafter until adult ages (Utsunomiya et al., 1999). In rodents, the hippocampus begins to form in mid-gestation, with the CA fields forming in advance of the dentate gyrus (Altman and Bayer, 1990a; 1990b). The primary structural and functional development of the hippocampus occurs in the third trimester of pregnancy in humans, whereas in rodents, much of the maturation of the CA fields and almost all dentate gyrus occurs in the first 2-3 postnatal weeks.
The structure of the hippocampus has been divided into regions that include CA1 through CA4 and the dentate gyrus. The principal cell bodies of the CA field are pyramidal neurons, those of the dentate gyrus are granule cells.
The major input pathway to the hippocampus is from the layer 2 neurons of the entorhinal cortex to the dentate gyrus via the perforant path forming the first connection of the trisynaptic loop of the hippocampal circuit (Figure 2). Direct afferents from the dentate gyrus (mossy fibers) then synapse on CA3 pyramidal cells which in turn send their axons (Schaeffer Collaterals) to CA1 neurons to complete the trisynaptic circuit. Information from the CA fields then passes through the subiculum entering the fiber pathways of the alveus, fimbria, and fornix and is routed to other areas of the brain (Amaral and Lavenex, 2006). Through the interconnectivity within the hippocampus and its connections to amygdala, septum and cortex, the hippocampus plays a pivotal role in several learning and memory processes, including spatial behaviors. The primary input pathway to the CA regions of the hippocampus is from the septum by way of the fornix and direct input from the amygdala. Reciprocal outputs from the hippocampus back to these regions and beyond also exist.
Figure 2. Trisynaptic circuit of hippocampal formation. For further details see Amaral and Lavenex, 2006.
At the cellular level, the components of the mammalian hippocampus undergo typical stages of neurodevelopment. With each developmental time window, distinct patterns of gene transcription and protein expression appear, corresponding to cell proliferation, differentiation, migration, synapse formation, and terminal neuronal/glial maturation, culminating in the structural formation of a neuronal network (Mody et al., 2001; Laeremans et al., 2013). The principal neurons of the CA fields develop in advance of the principal cells of the dentate gyrus and the genes and proteins controlling the distinct phases are expressed at different stages in these two sub-regions (Altman and Bayer, 1990 a, b; Laeremans et al., 2013). In the rodent brain, almost all neurons show extensive growth and differentiation on axons and dendrites during the first postnatal week. These cellular changes are marked by rapid protein expression specific for different neuronal and glial subtypes including cytoskeletal proteins (e.g. cofilin, actins, tubulins etc..), production of cell adhesion molecules, and extracellular matrix formation which are critical structural elements of a neuronal network.
As neurons mature, they extend dendritic processes that lengthen and branch, the ends of which broaden to form a spine head. Dendritic spines form the postsynaptic structural component of most excitatory synapses in the mammalian brain, including hippocampus. The spine head has a greater potential for connectivity and synapse formation (Dailey and Smith, 1996; Fiala et al., 1998; Hardy, LR and Redmond, 2008, Pfeiffer et al., 2018). The postsynaptic density-95 (PSD-95) is one of the key proteins involved in dendritic spine maturation, clustering of synaptic signalling proteins, and ultimately mediating synaptic transmission. It also plays a critical role in regulating dendrite outgrowth and branching and formation dendritic spines.
As the hippocampus matures during the postnatal period hippocampal circuits become more active and exhibit increased activity-dependent plasticity. Many genes and proteins are upregulated during this phase of development, especially molecules involved in the axon guidance (e.g. BDNF/CREB) (Hinkemeyer et al., 2003; Shen and Cowan., 2010), dendritic spine formation (e.g. Neuroligin, Ephrins) and synaptogenesis. Increased expression of vesicle associated proteins (e.g., SNAP-25), synaptic vesicle proteins (e.g., synaptophysin, synapsin I) and proteins involved in sodium and calcium-mediated transmitter release occurs during this period. These changes are accompanied by a parallel increase in neurotrophins and neurotransmitters, receptors and ion channels (Sudhof, 2018; Zhong et al., 2020; Rizo and Rosenmund, 2008). Therefore, any alterations in the expression of these proteins (Figure 3) may result in changes of synapse formation, followed by alteration of neuronal networks within the hippocampus.
Figure 3. The main structural components of the synapse: (A) a presynaptic and a postsynaptic neuron, separated by a synaptic cleft; (B) the dendritic spines and (C) the proteins involved in synaptic formation and transmission, including synaptic vesicle (SV), presynaptic and postsynaptic proteins present in excitatory and inhibitory synapse. Adapted from Serrano et al., 2022.
The dendritic spine represents the primary site of synaptic activity at the postsynaptic site. A variety of proteins present in the presynaptic terminal and the postsynaptic dendritic spine are expressed at different times during synaptogenesis, perturbation of which can negatively impact synaptic formation and structure at the macro- and ultra- structural level.
The use of genetically modified mouse models has been widely applied to delineate a host of different proteins involved in the structural development of the hippocampus (Joo et al., 2020). With this approach, changes in neuronal morphology, synapse and network formation in the hippocampus are contrasted in animals lacking this protein vs ‘wild type’ mice where the protein has been maintained. These comparisons have adopted a variety of techniques, several described below. In KE4, differential expression of proteins identified in these model systems is taken as evidence of altered structure.
However, it is essential to consider the timing of events during development, when their detection is optimal (Hevner, 2007; Garman et al., 2001; Zgraggen et al., 2012). Some macrolevel structural changes may be transient yet still significantly impact downstream events. In the case of knockout models, it is also important to recognize that in most cases, the protein has been removed for the entire lifespan of the animal, in the brain and elsewhere in the body, a scenario distinct from a chemical perturbation.

How it is measured or detected:
Data in support of this key event have been collected using a wide variety of standard biochemical, molecular, cellular, histological and anatomical methods (e.g., morphometrics, protein quantification using different types of cellular staining, immunohistochemistry, and imaging procedures) at different stages of hippocampus development. Many of methods applied are routine neurohistopathology procedures like those recommended in EPA and OECD developmental neurotoxicity guidelines (US EPA, 1998; OCED, 2007). The quantification of cell body and neurite proteins can be carried out by performing immunocytochemistry and automated high content imaging analyses in in vitro and in vivo preparations (Harrill and Mundy, 2011, Meng et al., 2002), Pistollato et al., 2020). Subtle cytoarchitectural features depend on more specialized birth dating procedures and staining techniques. At the micro- and ultra- structural levels, changes in neuronal and glial morphology, alterations in synapse structure, dendritic spine formation (size, shape, number, distribution of head/neck ratios in hippocampal cultures or in vivo studies) and dendritic morphology (branching points, length etc..) can be assessed in Golgi-Cox impregnated neurons (Bongmbaa et al., 2011), two-photon microscopy (Ehrlich et al., 2007), transmission electron (TEM) and fluorescent microscopy ( Runge et al., 2020; Pchitskaya et al., 2020)
Two-photon time-lapse images can be used to visualise dendrites in GFP-transfected neurons, whereas Golgi Stain is used to measure both dendrites and dendritic spines. A combination of Golgi-Cox and immunofluorescence using confocal microscopy has also been suggested for the visualisation of dendrites in brain slices derived either from rodents or non-human primates (Levine et al., 2013).
Fluorescent markers, such as Dil (1,1'-dioctadecyl-3,3,3',3'-tetramethylindocarbocyanine perchlorate) permits not only the visualisation of detailed dendritic arborizations and spines in cell culture and tissue sections but is also compatible with the quantitative analysis of dendritic spine number (Cheng et al., 2014).
Immunostaining with specific antibodies that recognize presynaptic proteins of excitatory and inhibitory neurons (i.e., vesicular glutamate transporters, vesicular GABA proteins and transporters) and the postsynaptic density protein-95 kDa (PSD-95) can be applied to enumerate synapse number (Gatto and Broadie, 2010, Akashi et al., 2009). There are commercially available ‘synaptogenesis assay kits’ that rely on the immunostaining of cells with common synaptic marker proteins such as MAP-2, PSD-95 and synaptophysin. Some other presynaptic (Bassoon) and postsynaptic (ProSAP1/Shank2) markers have been shown to correlate well with the ultrastructural studies in cultured hippocampus primary cells (Grabrucker et al., 2009).
Electron microscopy can also be applied to assess the prevalence of excitatory and inhibitory synapses amongst convergent contacts (Megias et al., 2001). Recently, a high content image analysis based on RNAi screening protocols has been suggested as a useful tool to create imaging algorithm for use in both in vitro and in vivo synaptic punctae analysis (Nieland et al., 2014).
Some of the same techniques used in rodent studies have been applied to postmortem tissue in humans. In addition, non-invasive, structural neuroimaging techniques in living subjects are also widely used in human studies to assess hippocampal volume using voxel-based morphometry (VBM). With this approach, volume of brain regions is measured by drawing ‘regions of interest’ on images from brain scans obtained from magnetic resonance imaging (MRI) or positron emission tomography (PET) scans calculating the volume enclosed (Mechelli et al., 2005). These imaging techniques can be applied in rodent models (Powell et al., 2009; Hasegawa et al., 2010; Pirko et al., 2005; Pirko and Johnson, 2008).
It is recognized that most of these biochemical, molecular, cellular, histological and anatomical methods (e.g., morphometrics, protein quantification using different types of cellular staining, immunohistochemistry, and imaging procedures) can also be applied to complex in vitro test systems (Pamies et al., 2016; Hartman et al., 2023; Pomeshchik et al., 2020) Human brain spheres or brain organoids could be developed in three-dimensional cell culture, resembling hippocampus at different stages development (Sakaguchi et al., 2015). These new methods, if assessed as robust, reliable and reproducible, would allow measurement of the KE in a human-relevant test system.

Taxonomic applicability:
The hippocampus is generally similar in structure function across most mammalian species (West, 1990). The vast majority of information on the structure of the hippocampus is from mice, rats and primates including humans.

References:
Akashi K, Kakizaki T, Kamiya H, Fukaya M, Yamasaki M, Abe M, Natsume R, Watanabe M, and Sakimura K,2009.NMDA Receptor GluN2B (GluR 2/NR2B) Subunit Is Crucial for Channel Function, Postsynaptic Macromolecular Organization, and Actin Cytoskeleton at Hippocampal CA3 Synapses. The Journal of Neuroscience, 29(35):10869 –10882.
Altman J and Bayer SA, 1990b. Prolonged sojourn of developing pyramidal cells in the intermediate zone of the hippocampus and their settling in the stratum pyramidale. The Journal of comparative neurology, 301(3), 343–364. https://doi.org/10.1002/cne.903010303
Altman J and Bayer SA,1990a. Migration and distribution of two populations of hippocampal granule cell precursors during the perinatal and postnatal periods. The Journal of comparative neurology, 301(3), 365–381. https://doi.org/10.1002/cne.903010304
Amaral D and Lavenex P ,2006. "Chapter 3. Hippocampal Neuroanatomy". In: Andersen P, Morris R, Amaral D, Bliss T, O'Keefe J. The Hippocampus Book. Oxford University Press. ISBN 978-0-19-510027-3.
Bongmbaa OYN, Martineza L.A, Elhardta ME, Butlera K, and Tejada-Simona MV, 2011, Modulation of dendritic spines and synaptic function by Rac1: a possible link to Fragile X syndrome pathology. Brain research, 1399, 79–95. https://doi.org/10.1016/j.brainres.2011.05.020
Cheng C, Trzcinski O and Doering LC,2014. Fluorescent labeling of dendritic spines in cell cultures with the carbocyanine dye "DiI". Frontiers in neuroanatomy, 8, 30. https://doi.org/10.3389/fnana.2014.00030
Dailey ME, and Smith SJ, 1996. The Dynamics of Dendritic Structure in Developing Hippocampal Slices. Journal of Neuroscience, 16 (9) 2983-2994.https://doi.org/10.1523/JNEUROSCI.16-09-02983.1996
Ehrlich I, Klein M, Rumpel S, and Malinow R,2007. PSD-95 is required for activity-driven synapse stabilization. PNAS, 104; 4181. 104 (10) 4176-4181.https://doi.org/10.1073/pnas.0609307104
Fiala JC, Feinberg M, Popov V, Harris KM. 1998. Synaptogenesis via dendritic filopodia in developing hippocampal area CA1. The Journal of neuroscience : the official journal of the Society for Neuroscience, 18(21), 8900–8911. https://doi.org/10.1523/JNEUROSCI.18-21-08900.1998
Garman RH, Fix AS, Jortner BS, Jensen KF, Hardisty JF, Claudio L, Ferenc S. Methods to identify and characterize developmental neurotoxicity for human health risk assessment. II: neuropathology. Environ Health Perspect. 2001 Mar;109 Suppl 1:93-100.
Gatto CL, Broadie K. (2010) Genetic controls balancing excitatory and inhibitory synaptogenesis in neurodevelopmental disorder models. Front Syn Neurosci. 2: 4.
Grabrucker A, Vaida B, Bockmann J, Boeckers TM. (2009) Synaptogenesis of hippocampal neurons in primary cell culture. Cell Tissue Res. 338: 333-341.
Hardy, LR & Redmond, L 2008, 'Translating neuronal activity into dendrite elaboration: Signaling to the nucleus', NeuroSignals, vol. 16. Doi: 10.1159/000111563
Hardy, LR & Redmond, L 2008, 'Translating neuronal activity into dendrite elaboration: Signaling to the nucleus', NeuroSignals, vol. 16.
Harrill JA, Mundy WR, 2011, Quantitative assessment of neurite outgrowth in PC12 cells. Methods Mol Biol., 758:331-48. doi: 10.1007/978-1-61779-170-3_23.
Hartmann J, Henschel N, Bartmann K, Dönmez A, Brockerhoff G, Koch K, Fritsche E. Molecular and Functional Characterization of Different BrainSphere Models for Use in Neurotoxicity Testing on Microelectrode Arrays. Cells. 2023 Apr 27;12(9):1270. doi: 10.3390/cells12091270.
Hasegawa M, Kida I, Wada H. A volumetric analysis of the brain and hippocampus of rats rendered perinatal hypothyroid. Neurosci Lett. 2010 Aug 2;479(3):240-4.
Hevner RF. Layer-specific markers as probes for neuron type identity in human neocortex and malformations of cortical development. J Neuropathol Exp Neurol. 2007 66(2):101-9.
Hinkemeyer M, Itkis OS, Ngo M, Hickmott PW, Ethell IM 2003. Multiple EphB receptor tyrosine kinases shape dendritic spines in the hippocampus. J Cell Biol 2003, 163:1313–1326. Front Mol Neurosci.
Joo, Y., Xue, Y., Wang, Y. et al. Topoisomerase 3β knockout mice show transcriptional and behavioural impairments associated with neurogenesis and synaptic plasticity. Nat Commun 11, 3143 (2020). https://doi.org/10.1038/s41467-020-16884-4
Kier, EL, Kim, JH, Fulbright, K, Bronen, RA. Embryology of the human fetal hippocampus: MR imaging, anatomy, and histology. AJNR Am J Neuroradiol: 1997, 18(3);525-32.
Laeremans, A, Van de Plas, B, Clerens, S, Van den Bergh, G, Arckens, L, Hu. TT. Protein Expression Dynamics During Postnatal Mouse Brain Development. J Exp Neurosci. 2013; 7: 61–74).
Levine ND, Rademacher DJ, Collier TJ, O'Malley JA, Kells AP, San Sebastian W, Bankiewicz KS, Steece-Collier K. (2013) Advances in thin tissue Golgi-Cox impregnation: fast, reliable methods for multi-assay analyses in rodent and non-human primate brain. J Neurosci Methods 213: 214-227.
Mechelli A, Price C, Friston K, Ashburner J (2005) Voxel-Based Morphometry of the Human Brain: Methods and Applications. Curr Med Imaging Rev 1:105-113.
Megias M, Emri Z, Freund TF, Gulyas AI. (2001) Total number and distribution of inhibitory and excitatory synapses on hippocampal CA1 pyramidal cells. Neuroscience 102: 527-540.
Meng Y, Zhang Y, Tregoubov V, Janus C, Cruz L, Jackson M, Lu WY, MacDonald JF, Wang JY, Falls DL, Jia Z.,2002, Abnormal Spine Morphology and Enhanced LTP in LIMK-1 Knockout Mice. Neuron, 35;121–133.
Mody M, Cao Y, Cui Z, Tay KY, Shyong A, Shimizu E, Pham K, Schultz P, Welsh D, Tsien JZ. Genome-wide gene expression profiles of the developing mouse hippocampus. Proc Natl Acad Sci U S A. 2001 Jul 17;98(15):8862-7.
Nieland TJF, Logan DJ, Saulnier J, Lam D, Johnson C, et al. (2014) High Content Image Analysis Identifies Novel Regulators of Synaptogenesis in a High-Throughput RNAi Screen of Primary Neurons. PLoS ONE. 9: e91744.
Odawara A, Katoh H, Matsuda N, Suzuki I. Induction of long-term potentiation and depression phenomena in human induced pluripotent stem cell-derived cortical neurons. Biochem Biophys Res Commun. 2016 Jan 22;469(4):856-62. doi: 10.1016/j.bbrc.2015.12.087.
OECD Initial Recommendations on Evaluation of Data from the Developmental Neurotoxicity (DNT) In-Vitro Testing Battery; Series on Testing and Assessment No. 377. 2023. Available at: https://one.oecd.org/document/ENV/CBC/MONO(2023)13/en/pdf
OECD. 2007. OECD guidelines for the testing of chemicals/ section 4: Health effects. Test no. 426: Developmental neurotoxicity study. http://www.oecd.org/dataoecd/20/52/37622194.
Pamies D, Barreras P, Block K, Makri G, Kumar A, Wiersma D, Smirnova L, Zang C, Bressler J, Christian KM, Harris G, Ming GL, Berlinicke CJ, Kyro K, Song H, Pardo CA, Hartung T, Hogberg HT. A human brain microphysiological system derived from induced pluripotent stem cells to study neurological diseases and toxicity. ALTEX. 2017;34(3):362-376. doi: 10.14573/altex.1609122. Epub 2016 Nov 24. PMID: 27883356; PMCID: PMC6047513.
Pchitskaya E, and Bezprozvanny I, 2020, Dendritic Spines Shape Analysis—Classification or Clusterization? Perspective. Front. Synaptic Neurosci., Front Synaptic Neurosci., 30;12:31.
Pfeiffer T, Poll S, Bancelin S, Angibaud J, Inavalli K, Keppler K, Mittag M, Fuhrmann M, Nägerl V., (2018) Chronic 2P-STED imaging reveals high turnover of dendritic spines in the hippocampus in vivo. eLife, 7, e34700. https://doi.org/10.7554/eLife.34700
Pirko I and Johnson AJ,2008. Neuroimaging of demyelination and remyelination models. Current topics in microbiology and immunology, 318, 241–266. https://doi.org/10.1007/978-3-540-73677-6_10
Pirko I, Fricke ST, Johnson AJ, Rodriguez M and Macura SI,2005. Magnetic resonance imaging, microscopy, and spectroscopy of the central nervous system in experimental animals. NeuroRx : the journal of the American Society for Experimental NeuroTherapeutics, 2(2), 250–264. https://doi.org/10.1602/neurorx.2.2.250
Pistollato F, de Gyves EM, Carpi D, Bopp SK, Nunes C, Worth A, Bal-Price A. Assessment of developmental neurotoxicity induced by chemical mixtures using an adverse outcome pathway concept. Environmental health : a global access science source, 19(1), 23. https://doi.org/10.1186/s12940-020-00578-x
Pomeshchik Y, Klementieva O, Gil J, Martinsson I, Hansen MG, de Vries T, Sancho-Balsells A, Russ K, Savchenko E, Collin A, Vaz AR, Bagnoli S, Nacmias B, Rampon C, Sorbi S, Brites D, Marko-Varga G, Kokaia Z, Rezeli M, Gouras GK, Roybon L. Human iPSC-Derived Hippocampal Spheroids: An Innovative Tool for Stratifying Alzheimer Disease Patient-Specific Cellular Phenotypes and Developing Therapies. Stem Cell Reports. 2020 Jul 14;15(1):256-273. doi: 10.1016/j.stemcr.2020.06.001. Epub 2020 Jun 25. Erratum in: Stem Cell Reports. 2021 Nov 9;16(11):2838. Erratum in: Stem Cell Reports. 2023 May 9;18(5):1244-1245.
Powell MH, Nguyen HV, Gilbert M, Parekh M, Colon-Perez LM, Mareci TH and Montie E,2012. Magnetic resonance imaging and volumetric analysis: novel tools to study the effects of thyroid hormone disruption on white matter development. Neurotoxicology, 33(5), 1322–1329. https://doi.org/10.1016/j.neuro.2012.08.008
Pré D, Wooten AT, Biesmans S, Hinckley S, Zhou H, Sherman SP, Kakad P, Gearhart J, Bang AG. Development of a platform to investigate long-term potentiation in human iPSC-derived neuronal networks. Stem Cell Reports. 2022 Sep 13;17(9):2141-2155. doi: 10.1016/j.stemcr.2022.07.012.
Rizo J and Rosenmund CH,2008. Synaptic vesicle fusion. Nature structural & molecular biology, 15(7), 665–674. https://doi.org/10.1038/nsmb.1450 .
Runge K, Cardoso C and de Chevigny A,2020. Dendritic Spine Plasticity: Function and Mechanisms. Frontiers in synaptic neuroscience, 12, 36. https://doi.org/10.3389/fnsyn.2020.00036
Sakaguchi, H., Kadoshima, T., Soen, M. et al. Generation of functional hippocampal neurons from self-organizing human embryonic stem cell-derived dorsomedial telencephalic tissue. Nat Commun 6, 8896 (2015). https://doi.org/10.1038/ncomms9896
Serrano M. E., Kim E, Petrinovic M.M, Turkheimer F and Cash D. 2022.Imaging Synaptic Density: The Next Holy Grail of Neuroscience? Frontiers in Neuroscience, Volume 16 - 2022 https://doi.org/10.3389/fnins.2022.796129
Shen K. and Cowan CW,2010. Guidance molecules in synapse formation and plasticity. Cold Spring Harbor perspectives in biology, 2(4), a001842. https://doi.org/10.1101/cshperspect.a001842
Sudhof TC,2018. Towards an Understanding of Synapse Formation. Neuron, 100(2), 276–293. https://doi.org/10.1016/j.neuron.2018.09.040
U.S.EPA. 1998. Health effects guidelines OPPTS 870.6300 developmental neurotoxicity study. EPA Document 712-C-98-239.Office of Prevention Pesticides and Toxic Substances.
Utsunomiya H, Takano k, Okazaki M and Mitsudome A,1999. Development of the temporal lobe in infants and children: analysis by MR-based volumetry. AJNR. American journal of neuroradiology, 20(4), 717–723.
West MJ ,1990. "Chapter 2 : Stereological studies of the hippocampus: a comparison of the hippocampal subdivisions of diverse species including hedgehogs, laboratory rodents, wild mice and men". In:Progress in Brain Research. Progress in Brain Research ,83: 13–36.
Zgraggen E, Boitard M, Roman I, Kanemitsu M, Potter G, Salmon P, Vutskits L, Dayer AG, Kiss JZ,2012. Early Postnatal Migration and Development of Layer II Pyramidal Neurons in the Rodent Cingulate/Retrosplenial Cortex, Cerebral Cortex, 22(1), 144–157. https://doi.org/10.1093/cercor/bhr097
Zhong S, Ding W, Sun L, Lu Y, Dong H, Fan X, Liu Z, Chen R, Zhang S, Ma Q, Tang F, Wu Q and Wang X,2020. Decoding the development of the human hippocampus. Nature ,577, 531–536.https://doi.org/10.1038/s41586-019-1917-5